Relations of Homo sapiens ACER2 in Comparative Toxicogenomics Database, through Pathway Commons
Gene-to-gene relations here were derived automatically, often by joining two papers through a shared chemical. They need not mean that one gene acts on the other.

ACER2 has its expression controlled by TP73.
ACER2 is affected by Lactic Acid [PMID 30851411]; N-Nitrosopyrrolidine [PMID 32234424]; aflatoxin B1 [PMID 23385219, 32234424]; all-trans-retinoic acid [PMID 33167477]; benzo[a]pyrene [PMID 27195522, 27901495, 32234424, 32417428]; bisphenol A [PMID 22574217, 31601247]; cisplatin [PMID 27392435]; dioxygen [PMID 26516004]; doxorubicin [PMID 30031762]; methotrexate [PMID 16005536, 24657277]; paracetamol [PMID 22230336, 29067470, 32479839, 33387578]; sirolimus [PMID 21245298]; sunitinib [PMID 31533062]; tebuconazole [PMID 30458266]; urethane [PMID 28818685].